MNXR203020: reaction in the MetaNetX namespace

Reaction: L-arginyl-glycine [side 1] = L-arginyl-glycine [side 2]
Mass and charge balanced. Transport between compartments.
Compounds:
- L-arginyl-glycine (MNXM1364611; chebi:229955), C8H18N5O3, charge 1, SMILES NC(=[NH2+])NCCC[C@H]([NH3+])C(=O)NCC(=O)[O-]

The same reaction in each source database:
- Rhea 79391: L-arginyl-glycine(out) = L-arginyl-glycine(in)
